Tmem222
Organism: Mus musculus
Protein name: Transmembrane protein 222

Ligands in cell-cell communication lists:
Prss23 (Serine protease 23): listed by Baccin 2020, Cain 2020, OmniPath ligrecextra, Skelly 2018; secreted ligand; curators' verdict: incorrect; PMID 16169070, 17145710